Organism: Rattus norvegicus
Source: PhosphoSitePlus kinase-substrate dataset
Notation: residue and position, then seven residues on each side, with modifiable residues in lower case

Substrates (1):
- Map2k1 (mitogen activated protein kinase kinase 1): S218 VsGQLIDsMANsFVG in Pkinase (in vitro, mouse kinase); S222 LIDsMANsFVGTRSY in Pkinase (in vitro, mouse kinase)

Kinase: Map3k1 (mitogen-activated protein kinase kinase kinase 1)
